Regulon: CtsR regulon
Organism: Streptococcus equi subsp. zooepidemicus MGCS10565
Source: RegPrecise 3
Regulator type: Transcription factor
Regulation mode: repressor
Size: 7 genes in 5 operons
Method: comparative genomics reconstruction; positions are relative to the first gene's start codon
Biological process: Heat shock response
Effector: Heat shock
Regulator family: CtsR
Regulator locus tag: Sez_0139
Regulog: CtsR - Streptococcaceae

Regulated operons:
Operon clpP
  Site: TATCATTTGACCTTTTTTGACCAA at -93 (score 6.8)
  clpP (Sez_1614): ATP-dependent Clp protease proteolytic subunit (EC 3.4.21.92)
Operon clpE
  Site: TAAAGTTTGACCATTTTTGACTAA at -63 (score 6.7)
  clpE (Sez_0605): ATP-dependent Clp protease, ATP-binding subunit ClpE
Operon ctsR-clpC
  Site: TTAGTCAGTTTTAGTCAAAAATAA at -69 (score 0.8)
  ctsR (Sez_0139): Stress and heat shock response transcriptional regulator CtsR, CtsR family
  clpC (Sez_0140): ATP-dependent Clp protease ATP-binding subunit ClpC
Operon groS-groL
  Site: TTTTTCTTGACTATTTTTGACCAA at -110 (score 6.9)
  groS (Sez_0145): Heat shock protein 60 family co-chaperone GroES
  groL (Sez_0146): Heat shock protein 60 family chaperone GroEL
Operon clpL
  Site: TTTTGTTTGACCTTTACTGACCTT at -181 (score 6.3)
  clpL (Sez_1072): ATP-dependent Clp protease, ATP-binding subunit
